Compound: Lupeol
KEGG compound C08628

[Properties]
- Formula: C30H50O
- Exact mass: 426.3862
- Mol weight: 426.72

[Reactions]
- (S)-2,3-Epoxysqualene <=> Lupeol (R06466, EC 5.4.99.41)

[Pathways]
- Sesquiterpenoid and triterpenoid biosynthesis (map00909)
- Biosynthesis of terpenoids and steroids (map01062)
- Biosynthesis of secondary metabolites (map01110)

[Classification]
- Lipids > PR  Prenol lipids > PR01 Isoprenoids > PR0106 C30 isoprenoids (triterpenes) > PR010614 Lupane triterpenoids
- Phytochemical compounds > Terpenoids > Triterpenoids (C30) > Lupanes

[Cross-references]
- CAS: 545-47-1
- PubChem: 10821
- LIPIDMAPS: LMPR0106130001
- KNApSAcK: C00003749
- NIKKAJI: J6.423H
